3-Oxo-4,17-pregnadiene-20-carboxyl-CoA
KEGG compound C23018
Also called: 3-Oxo-23,24-bisnorchol-4,17(20)-dien-22-oyl-CoA

## Reactions
- 3-Oxopregnene-20-carboxyl-CoA + Acceptor <=> 3-Oxo-4,17-pregnadiene-20-carboxyl-CoA + Reduced acceptor (R13472)
- 3-Oxo-4,17-pregnadiene-20-carboxyl-CoA + H2O <=> 17-Hydroxy-3-oxo-4-pregnene-20-carboxyl-CoA (R13473, EC 4.2.1.-)

## Pathways
- Steroid degradation (map00984)
- Microbial metabolism in diverse environments (map01120)
